RHEA:78787: apigenin + UDP-alpha-D-glucose = isovitexin + UDP + H(+)

Left side:
- apigenin [apigenin-7-olate]: CHEBI:58470; formula C15H9O5, charge -1; SMILES O=c1cc(-c2ccc(O)cc2)oc2cc([O-])cc(O)c12
- UDP-alpha-D-glucose [UDP-α-D-glucose(2−)]: CHEBI:58885; formula C15H22N2O17P2, charge -2; SMILES O=c1ccn([C@@H]2O[C@H](COP(=O)([O-])OP(=O)([O-])O[C@H]3O[C@H](CO)[C@@H](O)[C@H](O)[C@H]3O)[C@@H](O)[C@H]2O)c(=O)[nH]1
Right side:
- isovitexin [isovitexin-7-olate]: CHEBI:58447; formula C21H19O10, charge -1; SMILES O=c1cc(-c2ccc(O)cc2)oc2cc([O-])c([C@@H]3O[C@H](CO)[C@@H](O)[C@H](O)[C@H]3O)c(O)c12
- UDP [UDP(3−)]: CHEBI:58223; formula C9H11N2O12P2, charge -3; SMILES O=c1ccn([C@@H]2O[C@H](COP(=O)([O-])OP(=O)([O-])[O-])[C@@H](O)[C@H]2O)c(=O)[nH]1
- H(+) [hydron]: CHEBI:15378; formula H, charge 1; SMILES [H+]
Reaction SMILES (left to right): O=C1C=C(C2=CC=C(O)C=C2)OC2=C1C(O)=CC([O-])=C2.O=C1C=CN([C@@H]2O[C@H](COP(=O)([O-])OP(=O)([O-])O[C@H]3O[C@H](CO)[C@@H](O)[C@H](O)[C@H]3O)[C@@H](O)[C@H]2O)C(=O)N1>>O=C1C=C(C2=CC=C(O)C=C2)OC2=C1C(O)=C([C@@H]1O[C@H](CO)[C@@H](O)[C@H](O)[C@H]1O)C([O-])=C2.O=C1C=CN([C@@H]2O[C@H](COP(=O)([O-])OP(=O)([O-])[O-])[C@@H](O)[C@H]2O)C(=O)N1.[H+]
Status: approved, chemically balanced.
Cross-references: MetaCyc RXN-22904

Enzymes curated in Swiss-Prot (1 proteins, 1 organisms):
- Gentiana triflora (Clustered gentian): UF6CGT1, Isovitexin/isoorientin synthase UF6CGT1 (A0A0B6VIJ5; physiological direction left-to-right; experimental; PMID:25479084, PMID:31399929)

Literature: PMID:31399929, PMID:25479084
